Increase, Hemopericardium leads to Increase, Early Life Stage Mortality
Key event relationship 3679, AOP-Wiki
Upstream event: Increase, Hemopericardium
Downstream event: Increase, Early Life Stage Mortality

Part of:
- Peroxisome proliferator-activated receptor alpha activation leading to early life stage mortality via reduced adenosine triphosphate (AOP 612)
- Peroxisome proliferator-activated receptor alpha activation leading to early life stage mortality via increased reactive oxygen species production (AOP 613)
- Peroxisome proliferator-activated receptor alpha activation leading to early life stage mortality via reduced vascular endothelial growth factor (AOP 614)